N-Acetyl-leu-leu-tyr
KEGG compound C11330
Also called: NAc-LLY

## Properties
- Formula: C23H35N3O6
- Exact mass: 449.2526
- Mol weight: 449.54

## Cross-references
- PubChem: 13505
- ChEBI: 7191
- NIKKAJI: J906.819H
